H2BC18 (Homo sapiens): relations recorded in PhosphoSitePlus

H2BC18 has its phosphorylation controlled by AKT1 [PMID 22617229, 23186163, 23312004, 23749302, 23836654, 23882029 and 4 more]; AURKB [PMID 21253578, 22267324, 22617229, 24719451, 25884760, 27251275].